Reaction: NAD(P) + O2 + trans-abscisic alcohol = NAD(P)H + 2-trans-(+)-abscisate + H2O
Not balanced or not checked.
Compounds:
- NAD(P) (MNXM137; metacycM:NAD-P-OR-NOP), C21H25N7O14P2*, charge -1, SMILES [*]O[C@@H]1[C@H](O)[C@@H](COP(=O)([O-])OP(=O)([O-])OC[C@H]2O[C@@H]([N+]3=CC=CC(C(N)=O)=C3)[C@H](O)[C@@H]2O)O[C@H]1N1C=NC2=C(N)N=CN=C21
- O2 (MNXM735438; chebi:15379), O2, charge 0, SMILES O=O
- trans-abscisic alcohol (MNXM87593; chebi:27068), C15H22O3, charge 0, SMILES CC1=CC(=O)CC(C)(C)[C@@]1(O)/C=C/C(C)=C/CO
- NAD(P)H (MNXM162231; metacycM:NADH-P-OR-NOP), C21H26N7O14P2*, charge -2, SMILES [*]O[C@@H]1[C@H](O)[C@@H](COP(=O)([O-])OP(=O)([O-])OC[C@H]2O[C@@H](N3C=CCC(C(N)=O)=C3)[C@H](O)[C@@H]2O)O[C@H]1N1C=NC2=C1N=CN=C2N
- 2-trans-(+)-abscisate (MNXM725932; chebi:62421), C15H19O4, charge -1, SMILES CC1=CC(=O)CC(C)(C)[C@@]1(O)/C=C/C(C)=C/C(=O)[O-]
- H2O (WATER; mnx:WATER), H2O, charge 0, SMILES [H]O[H]

The same reaction in each source database:
- ModelSEED: O2 + trans-ABA alcohol + NAD-P-OR-NOP = H2O + 2-trans-ABA + NADH-P-OR-NOP

Names: trans-abscisic alcohol monooxygenase; RXN4FS-23.c
EC numbers: 1.14.13.-
Source identifiers: ModelSEED rxn26769
MetaNetX MNXR177892
